One subsystem of iECDH10B_1368, a genome-scale metabolic model of Escherichia coli str. K-12 substr. DH10B: 246 reactions and 24 genes (part 1 of 2).

1. Acyl-(acyl carrier protein):phosphate acyltransferase (C12:0)
   Dodecanoyl-ACP (n-C12:0ACP) + H+ + Phosphate => Acyl carrier protein + Dodecanoly-phosphate (n-C12:0)  (cytosol)
   Genes: acpP [ECDH10B_1166] and plsX [ECDH10B_1162]

2. Acyl-phosphate:glycerol-3-phosphate acyltransferase (C12:0)
   Dodecanoly-phosphate (n-C12:0) + Glycerol 3-phosphate => 1-dodecanoyl-sn-glycerol 3-phosphate + H+ + Phosphate  (cytosol)
   Genes: ygiH [ECDH10B_3234]

3. 1-tetradecanoyl-sn-glycerol 3-phosphate O-acyltransferase (n-C12:0), EC 2.3.1.51
   1-dodecanoyl-sn-glycerol 3-phosphate + Dodecanoyl-ACP (n-C12:0ACP) => Acyl carrier protein + 1,2-didodecanoyl-sn-glycerol 3-phosphate  (cytosol)
   Genes: plsC [ECDH10B_3192]

4. CDP-diacylglycerol synthetase (n-C12:0), EC 2.7.7.41
   CTP + H+ + 1,2-didodecanoyl-sn-glycerol 3-phosphate => CDP-1,2-didodecanoylglycerol + Diphosphate  (cytosol)
   Genes: cdsA [ECDH10B_0155]

5. CDP-Diacylglycerol pyrophostatase (n-C12:0), EC 3.6.1.26
   CDP-1,2-didodecanoylglycerol + H2O => CMP + 2 H+ + 1,2-didodecanoyl-sn-glycerol 3-phosphate  (cytosol)
   Genes: cdh [ECDH10B_4107]

6. Phosphatidate phosphatase (n-C12:0)
   H2O + 1,2-didodecanoyl-sn-glycerol 3-phosphate => 1,2-Diacyl-sn-glycerol (didodecanoyl, n-C12:0) + Phosphate  (cytosol)
   Genes: pgpB [ECDH10B_1395]

7. Diacylglycerol kinase (n-C12:0)
   1,2-Diacyl-sn-glycerol (didodecanoyl, n-C12:0) + ATP => ADP + H+ + 1,2-didodecanoyl-sn-glycerol 3-phosphate  (cytosol)
   Genes: dgkA [ECDH10B_4231]

8. Phosphatidylglycerol synthase (n-C12:0), EC 2.7.8.5
   CDP-1,2-didodecanoylglycerol + Glycerol 3-phosphate => CMP + H+ + Phosphatidylglycerophosphate (didodecanoyl, n-C12:0)  (cytosol)
   Genes: pgsA [ECDH10B_2053]

9. Phosphatidylglycerol phosphate phosphatase (n-C14:0), EC 3.1.3.27
   H2O + Phosphatidylglycerophosphate (didodecanoyl, n-C12:0) => Phosphatidylglycerol (didodecanoyl, n-C12:0) + Phosphate  (cytosol)
   Genes: pgpB [ECDH10B_1395] or pgpA [ECDH10B_0374]

10. Lysophospholipase L2 (acyltransferase, 2-acyl-glycerophosphoethanolamine, n-C12:0)
   2-Acyl-sn-glycero-3-phosphoethanolamine (n-C12:0) + Phosphatidylglycerol (didodecanoyl, n-C12:0) => Acyl phosphatidylglycerol (n-C12:0) + Sn-Glycero-3-phosphoethanolamine  (cytosol)
   Genes: pldB [ECDH10B_4016]

11. Glycerophosphodiester phosphodiesterase (Glycerophosphoethanolamine), EC 3.1.4.46, 3.1.4.2
   Sn-Glycero-3-phosphoethanolamine + H2O => Ethanolamine + Glycerol 3-phosphate + H+  (cytosol)
   Genes: ugpQ [ECDH10B_3623]

12. Acyl-phosphate:glycerol-3-phosphate acyltransferase (C14:0)
   Glycerol 3-phosphate + Tetradecanoyl-phosphate (n-C14:0) => 1-tetradecanoyl-sn-glycerol 3-phosphate + H+ + Phosphate  (cytosol)
   Genes: ygiH [ECDH10B_3234]

13. 1-tetradecanoyl-sn-glycerol 3-phosphate O-acyltransferase (n-C14:0), EC 2.3.1.51
   1-tetradecanoyl-sn-glycerol 3-phosphate + Myristoyl-ACP (n-C14:0ACP) => Acyl carrier protein + 1,2-ditetradecanoyl-sn-glycerol 3-phosphate  (cytosol)
   Genes: plsC [ECDH10B_3192]

14. CDP-diacylglycerol synthetase (n-C14:0), EC 2.7.7.41
   CTP + H+ + 1,2-ditetradecanoyl-sn-glycerol 3-phosphate => CDP-1,2-ditetradecanoylglycerol + Diphosphate  (cytosol)
   Genes: cdsA [ECDH10B_0155]

15. CDP-Diacylglycerol pyrophostatase (n-C14:0), EC 3.6.1.26
   CDP-1,2-ditetradecanoylglycerol + H2O => CMP + 2 H+ + 1,2-ditetradecanoyl-sn-glycerol 3-phosphate  (cytosol)
   Genes: cdh [ECDH10B_4107]

16. Phosphatidate phosphatase (n-C14:0)
   H2O + 1,2-ditetradecanoyl-sn-glycerol 3-phosphate => 1,2-Diacyl-sn-glycerol (ditetradecanoyl, n-C14:0) + Phosphate  (cytosol)
   Genes: pgpB [ECDH10B_1395]

17. Diacylglycerol kinase (n-C14:0)
   1,2-Diacyl-sn-glycerol (ditetradecanoyl, n-C14:0) + ATP => ADP + H+ + 1,2-ditetradecanoyl-sn-glycerol 3-phosphate  (cytosol)
   Genes: dgkA [ECDH10B_4231]

18. Phosphatidylglycerol synthase (n-C14:0)
   CDP-1,2-ditetradecanoylglycerol + Glycerol 3-phosphate => CMP + H+ + Phosphatidylglycerophosphate (ditetradecanoyl, n-C14:0)  (cytosol)
   Genes: pgsA [ECDH10B_2053]

19. Phosphatidylglycerol phosphate phosphatase (n-C14:0)
   H2O + Phosphatidylglycerophosphate (ditetradecanoyl, n-C14:0) => Phosphatidylglycerol (ditetradecanoyl, n-C14:0) + Phosphate  (cytosol)
   Genes: pgpB [ECDH10B_1395] or pgpA [ECDH10B_0374]

20. Lysophospholipase L2 (acyltransferase, 2-acyl-glycerophosphoethanolamine, n-C14:0)
   2-Acyl-sn-glycero-3-phosphoethanolamine (n-C14:0) + Phosphatidylglycerol (ditetradecanoyl, n-C14:0) => Acyl phosphatidylglycerol (n-C14:0) + Sn-Glycero-3-phosphoethanolamine  (cytosol)
   Genes: pldB [ECDH10B_4016]

21. Lysophospholipase L2 (acyltransferase, 2-acyl-glycerophosphoglycerol, n-C14:0)
   2-Acyl-sn-glycero-3-phosphoglycerol (n-C14:0) + Phosphatidylglycerol (ditetradecanoyl, n-C14:0) => Acyl phosphatidylglycerol (n-C14:0) + Glycerophosphoglycerol  (cytosol)
   Genes: pldB [ECDH10B_4016]

22. Glycerophosphodiester phosphodiesterase (Glycerophosphoglycerol), EC 3.1.4.46
   Glycerophosphoglycerol + H2O => Glycerol 3-phosphate + Glycerol + H+  (cytosol)
   Genes: ugpQ [ECDH10B_3623]

23. Acyl-phosphate:glycerol-3-phosphate acyltransferase (C14:1)
   Glycerol 3-phosphate + Tetradecanoyl-phosphate (n-C14:1) => 1-tetradec-7-enoyl-sn-glycerol 3-phosphate + H+ + Phosphate  (cytosol)
   Genes: ygiH [ECDH10B_3234]

24. 1-tetradec-7-enoyl-sn-glycerol 3-phosphate O-acyltransferase (n-C14:1), EC 2.3.1.51
   1-tetradec-7-enoyl-sn-glycerol 3-phosphate + Cis-tetradec-7-enoyl-[acyl-carrier protein] (n-C14:1) => Acyl carrier protein + 1,2-ditetradec-7-enoyl-sn-glycerol 3-phosphate  (cytosol)
   Genes: plsC [ECDH10B_3192]

25. CDP-diacylglycerol synthetase (n-C14:1), EC 2.7.7.41
   CTP + H+ + 1,2-ditetradec-7-enoyl-sn-glycerol 3-phosphate => CDP-1,2-ditetradec-7-enoylglycerol + Diphosphate  (cytosol)
   Genes: cdsA [ECDH10B_0155]

26. CDP-Diacylglycerol pyrophostatase (n-C14:1), EC 3.6.1.26
   CDP-1,2-ditetradec-7-enoylglycerol + H2O => CMP + 2 H+ + 1,2-ditetradec-7-enoyl-sn-glycerol 3-phosphate  (cytosol)
   Genes: cdh [ECDH10B_4107]

27. Phosphatidate phosphatase (n-C14:1)
   H2O + 1,2-ditetradec-7-enoyl-sn-glycerol 3-phosphate => 1,2-Diacyl-sn-glycerol (ditetradec-7-enoyl, n-C14:1) + Phosphate  (cytosol)
   Genes: pgpB [ECDH10B_1395]

28. Diacylglycerol kinase (n-C14:1)
   1,2-Diacyl-sn-glycerol (ditetradec-7-enoyl, n-C14:1) + ATP => ADP + H+ + 1,2-ditetradec-7-enoyl-sn-glycerol 3-phosphate  (cytosol)
   Genes: dgkA [ECDH10B_4231]

29. Phosphatidylglycerol synthase (n-C14:1)
   CDP-1,2-ditetradec-7-enoylglycerol + Glycerol 3-phosphate => CMP + H+ + Phosphatidylglycerophosphate (ditetradec-7-enoyl, n-C14:1)  (cytosol)
   Genes: pgsA [ECDH10B_2053]

30. Phosphatidylglycerol phosphate phosphatase (n-C14:1)
   H2O + Phosphatidylglycerophosphate (ditetradec-7-enoyl, n-C14:1) => Phosphatidylglycerol (ditetradec-7-enoyl, n-C14:1) + Phosphate  (cytosol)
   Genes: pgpB [ECDH10B_1395] or pgpA [ECDH10B_0374]

31. Lysophospholipase L2 (acyltransferase, 2-acyl-glycerophosphoethanolamine, n-C14:1)
   2-Acyl-sn-glycero-3-phosphoethanolamine (n-C14:1) + Phosphatidylglycerol (ditetradec-7-enoyl, n-C14:1) => Acyl phosphatidylglycerol (n-C14:1) + Sn-Glycero-3-phosphoethanolamine  (cytosol)
   Genes: pldB [ECDH10B_4016]

32. Lysophospholipase L2 (acyltransferase, 2-acyl-glycerophosphoglycerol, n-C14:1)
   2-Acyl-sn-glycero-3-phosphoglycerol (n-C14:1) + Phosphatidylglycerol (ditetradec-7-enoyl, n-C14:1) => Acyl phosphatidylglycerol (n-C14:1) + Glycerophosphoglycerol  (cytosol)
   Genes: pldB [ECDH10B_4016]

33. Phosphatidylserine syntase (n-C14:1)
   CDP-1,2-ditetradec-7-enoylglycerol + L-Serine => CMP + H+ + Phosphatidylserine (ditetradec-7-enoyl, n-C14:1)  (cytosol)
   Genes: pssA [ECDH10B_2753]

34. Phosphatidylserine decarboxylase (n-C14:1)
   H+ + Phosphatidylserine (ditetradec-7-enoyl, n-C14:1) => CO2 + Phosphatidylethanolamine (ditetradec-7-enoyl, n-C14:1)  (cytosol)
   Genes: psd [ECDH10B_4355]

35. Acyl-phosphate:glycerol-3-phosphate acyltransferase (C16:0)
   Glycerol 3-phosphate + Hexadecanoyl-phosphate (n-C16:0) => 1-hexadecanoyl-sn-glycerol 3-phosphate + H+ + Phosphate  (cytosol)
   Genes: ygiH [ECDH10B_3234]

36. 1-hexadecanoyl-sn-glycerol 3-phosphate O-acyltransferase (n-C16:0), EC 2.3.1.51
   1-hexadecanoyl-sn-glycerol 3-phosphate + Palmitoyl-ACP (n-C16:0ACP) => Acyl carrier protein + 1,2-dihexadecanoyl-sn-glycerol 3-phosphate  (cytosol)
   Genes: plsC [ECDH10B_3192]

37. CDP-diacylglycerol synthetase (n-C16:0), EC 2.7.7.41
   CTP + H+ + 1,2-dihexadecanoyl-sn-glycerol 3-phosphate => CDP-1,2-dihexadecanoylglycerol + Diphosphate  (cytosol)
   Genes: cdsA [ECDH10B_0155]

38. CDP-Diacylglycerol pyrophostatase (n-C16:0), EC 3.6.1.26
   CDP-1,2-dihexadecanoylglycerol + H2O => CMP + 2 H+ + 1,2-dihexadecanoyl-sn-glycerol 3-phosphate  (cytosol)
   Genes: cdh [ECDH10B_4107]

39. Phosphatidate phosphatase (n-C16:0), EC 3.1.3.4
   H2O + 1,2-dihexadecanoyl-sn-glycerol 3-phosphate => 1,2-Diacyl-sn-glycerol (dihexadecanoyl, n-C16:0) + Phosphate  (cytosol)
   Genes: pgpB [ECDH10B_1395]

40. Diacylglycerol kinase (n-C16:0), EC 2.7.1.107
   1,2-Diacyl-sn-glycerol (dihexadecanoyl, n-C16:0) + ATP => ADP + H+ + 1,2-dihexadecanoyl-sn-glycerol 3-phosphate  (cytosol)
   Genes: dgkA [ECDH10B_4231]

41. Phosphatidylglycerol synthase (n-C16:0), EC 2.7.8.5
   CDP-1,2-dihexadecanoylglycerol + Glycerol 3-phosphate => CMP + H+ + Phosphatidylglycerophosphate (dihexadecanoyl, n-C16:0)  (cytosol)
   Genes: pgsA [ECDH10B_2053]

42. Phosphatidylglycerol phosphate phosphatase (n-C16:0), EC 3.1.3.27
   H2O + Phosphatidylglycerophosphate (dihexadecanoyl, n-C16:0) => Phosphatidylglycerol (dihexadecanoyl, n-C16:0) + Phosphate  (cytosol)
   Genes: pgpA [ECDH10B_0374] or pgpB [ECDH10B_1395]

43. Lysophospholipase L2 (acyltransferase, 2-acyl-glycerophosphoethanolamine, n-C16:0)
   2-Acyl-sn-glycero-3-phosphoethanolamine (n-C16:0) + Phosphatidylglycerol (dihexadecanoyl, n-C16:0) => Acyl phosphatidylglycerol (n-C16:0) + Sn-Glycero-3-phosphoethanolamine  (cytosol)
   Genes: pldB [ECDH10B_4016]

44. Lysophospholipase L2 (acyltransferase, 2-acyl-glycerophosphoglycerol, n-C16:0)
   2-Acyl-sn-glycero-3-phosphoglycerol (n-C16:0) + Phosphatidylglycerol (dihexadecanoyl, n-C16:0) => Acyl phosphatidylglycerol (n-C16:0) + Glycerophosphoglycerol  (cytosol)
   Genes: pldB [ECDH10B_4016]

45. Phosphatidylserine syntase (n-C16:0), EC 2.7.8.8
   CDP-1,2-dihexadecanoylglycerol + L-Serine => CMP + H+ + Phosphatidylserine (dihexadecanoyl, n-C16:0)  (cytosol)
   Genes: pssA [ECDH10B_2753]

46. Phosphatidylserine decarboxylase (n-C16:0), EC 4.1.1.65
   H+ + Phosphatidylserine (dihexadecanoyl, n-C16:0) => CO2 + Phosphatidylethanolamine (dihexadecanoyl, n-C16:0)  (cytosol)
   Genes: psd [ECDH10B_4355]

47. Acyl-phosphate:glycerol-3-phosphate acyltransferase (C16:1)
   Glycerol 3-phosphate + Hexadecanoyl-phosphate (n-C16:1) => 1-hexadec-9-enoyl-sn-glycerol 3-phosphate + H+ + Phosphate  (cytosol)
   Genes: ygiH [ECDH10B_3234]

48. 1-hexadec-7-enoyl-sn-glycerol 3-phosphate O-acyltransferase (n-C16:1), EC 2.3.1.51
   1-hexadec-9-enoyl-sn-glycerol 3-phosphate + Cis-hexadec-9-enoyl-[acyl-carrier protein] (n-C16:1) => Acyl carrier protein + 1,2-dihexadec-9-enoyl-sn-glycerol 3-phosphate  (cytosol)
   Genes: plsC [ECDH10B_3192]

49. CDP-diacylglycerol synthetase (n-C16:1), EC 2.7.7.41
   CTP + H+ + 1,2-dihexadec-9-enoyl-sn-glycerol 3-phosphate => CDP-1,2-dihexadec-9-enoylglycerol + Diphosphate  (cytosol)
   Genes: cdsA [ECDH10B_0155]

50. CDP-Diacylglycerol pyrophostatase (n-C16:1), EC 3.6.1.26
   CDP-1,2-dihexadec-9-enoylglycerol + H2O => CMP + 2 H+ + 1,2-dihexadec-9-enoyl-sn-glycerol 3-phosphate  (cytosol)
   Genes: cdh [ECDH10B_4107]

51. Phosphatidate phosphatase (n-C16:1)
   H2O + 1,2-dihexadec-9-enoyl-sn-glycerol 3-phosphate => 1,2-Diacyl-sn-glycerol (dihexadec-9-enoyl, n-C16:1) + Phosphate  (cytosol)
   Genes: pgpB [ECDH10B_1395]

52. Diacylglycerol kinase (n-C16:1)
   1,2-Diacyl-sn-glycerol (dihexadec-9-enoyl, n-C16:1) + ATP => ADP + H+ + 1,2-dihexadec-9-enoyl-sn-glycerol 3-phosphate  (cytosol)
   Genes: dgkA [ECDH10B_4231]

53. Phosphatidylglycerol synthase (n-C16:1), EC 2.7.8.5
   CDP-1,2-dihexadec-9-enoylglycerol + Glycerol 3-phosphate => CMP + H+ + Phosphatidylglycerophosphate (dihexadec-9-enoyl, n-C16:1)  (cytosol)
   Genes: pgsA [ECDH10B_2053]

54. Phosphatidylglycerol phosphate phosphatase (n-C16:1), EC 3.1.3.27
   H2O + Phosphatidylglycerophosphate (dihexadec-9-enoyl, n-C16:1) => Phosphatidylglycerol (dihexadec-9-enoyl, n-C16:1) + Phosphate  (cytosol)
   Genes: pgpB [ECDH10B_1395] or pgpA [ECDH10B_0374]

55. Cyclopropane fatty acid synthase (Phosphatidylglycerol, n-C16:0), EC 2.1.1.79
   2 S-Adenosyl-L-methionine + Phosphatidylglycerol (dihexadec-9-enoyl, n-C16:1) => 2 S-Adenosyl-L-homocysteine + Cyclopropane phosphatidylglycerol (dihexadec-9,10-cyclo-anoyl, n-C16:0 cyclo) + 2 H+  (cytosol)
   Genes: cfa [ECDH10B_1795]

56. Lysophospholipase L2 (acyltransferase, 2-acyl-glycerophosphoethanolamine, n-C16:1)
   2-Acyl-sn-glycero-3-phosphoethanolamine (n-C16:1) + Phosphatidylglycerol (dihexadec-9-enoyl, n-C16:1) => Acyl phosphatidylglycerol (n-C16:1) + Sn-Glycero-3-phosphoethanolamine  (cytosol)
   Genes: pldB [ECDH10B_4016]

57. Lysophospholipase L2 (acyltransferase, 2-acyl-glycerophosphoglycerol, n-C16:1)
   2-Acyl-sn-glycero-3-phosphoglycerol (n-C16:1) + Phosphatidylglycerol (dihexadec-9-enoyl, n-C16:1) => Acyl phosphatidylglycerol (n-C16:1) + Glycerophosphoglycerol  (cytosol)
   Genes: pldB [ECDH10B_4016]

58. Phosphatidylserine syntase (n-C16:1), EC 2.7.8.8
   CDP-1,2-dihexadec-9-enoylglycerol + L-Serine => CMP + H+ + Phosphatidylserine (dihexadec-9-enoyl, n-C16:1)  (cytosol)
   Genes: pssA [ECDH10B_2753]

59. Phosphatidylserine decarboxylase (n-C16:1), EC 4.1.1.65
   H+ + Phosphatidylserine (dihexadec-9-enoyl, n-C16:1) => CO2 + Phosphatidylethanolamine (dihexadec-9enoyl, n-C16:1)  (cytosol)
   Genes: psd [ECDH10B_4355]

60. Cyclopropane fatty acid synthase (Phosphatidylethanolamine, n-C16:0), EC 2.1.1.79
   2 S-Adenosyl-L-methionine + Phosphatidylethanolamine (dihexadec-9enoyl, n-C16:1) => 2 S-Adenosyl-L-homocysteine + Cyclopropane phosphatidylethanolamine (dihexadec-9,10-cyclo-anoyl, n-C16:0 cyclo) + 2 H+  (cytosol)
   Genes: cfa [ECDH10B_1795]

61. Acyl-phosphate:glycerol-3-phosphate acyltransferase (C18:0)
   Glycerol 3-phosphate + Octadecanoyl-phosphate (n-C18:0) => 1-octadecanoyl-sn-glycerol 3-phosphate + H+ + Phosphate  (cytosol)
   Genes: ygiH [ECDH10B_3234]

62. 1-octadecanoyl-sn-glycerol 3-phosphate O-acyltransferase (n-C18:0), EC 2.3.1.51
   1-octadecanoyl-sn-glycerol 3-phosphate + Octadecanoyl-ACP (n-C18:0ACP) => Acyl carrier protein + 1,2-dioctadecanoyl-sn-glycerol 3-phosphate  (cytosol)
   Genes: plsC [ECDH10B_3192]

63. CDP-diacylglycerol synthetase (n-C18:0), EC 2.7.7.41
   CTP + H+ + 1,2-dioctadecanoyl-sn-glycerol 3-phosphate => CDP-1,2-dioctadecanoylglycerol + Diphosphate  (cytosol)
   Genes: cdsA [ECDH10B_0155]

64. CDP-Diacylglycerol pyrophostatase (n-C18:0), EC 3.6.1.26
   CDP-1,2-dioctadecanoylglycerol + H2O => CMP + 2 H+ + 1,2-dioctadecanoyl-sn-glycerol 3-phosphate  (cytosol)
   Genes: cdh [ECDH10B_4107]

65. Phosphatidate phosphatase (n-C18:0)
   H2O + 1,2-dioctadecanoyl-sn-glycerol 3-phosphate => 1,2-Diacyl-sn-glycerol (dioctadecanoyl, n-C18:0) + Phosphate  (cytosol)
   Genes: pgpB [ECDH10B_1395]

66. Diacylglycerol kinase (n-C18:0)
   1,2-Diacyl-sn-glycerol (dioctadecanoyl, n-C18:0) + ATP => ADP + H+ + 1,2-dioctadecanoyl-sn-glycerol 3-phosphate  (cytosol)
   Genes: dgkA [ECDH10B_4231]

67. Phosphatidylglycerol synthase (n-C18:0), EC 2.7.8.5
   CDP-1,2-dioctadecanoylglycerol + Glycerol 3-phosphate => CMP + H+ + Phosphatidylglycerophosphate (dioctadecanoyl, n-C18:0)  (cytosol)
   Genes: pgsA [ECDH10B_2053]

68. Phosphatidylglycerol phosphate phosphatase (n-C18:0), EC 3.1.3.27
   H2O + Phosphatidylglycerophosphate (dioctadecanoyl, n-C18:0) => Phosphatidylglycerol (dioctadecanoyl, n-C18:0) + Phosphate  (cytosol)
   Genes: pgpA [ECDH10B_0374] or pgpB [ECDH10B_1395]

69. Lysophospholipase L2 (acyltransferase, 2-acyl-glycerophosphoethanolamine, n-C18:0)
   2-Acyl-sn-glycero-3-phosphoethanolamine (n-C18:0) + Phosphatidylglycerol (dioctadecanoyl, n-C18:0) => Acyl phosphatidylglycerol (n-C18:0) + Sn-Glycero-3-phosphoethanolamine  (cytosol)
   Genes: pldB [ECDH10B_4016]

70. Lysophospholipase L2 (acyltransferase, 2-acyl-glycerophosphoglycerol, n-C18:0)
   2-Acyl-sn-glycero-3-phosphoglycerol (n-C18:0) + Phosphatidylglycerol (dioctadecanoyl, n-C18:0) => Acyl phosphatidylglycerol (n-C18:0) + Glycerophosphoglycerol  (cytosol)
   Genes: pldB [ECDH10B_4016]

71. Phosphatidylserine syntase (n-C18:0), EC 2.7.8.8
   CDP-1,2-dioctadecanoylglycerol + L-Serine => CMP + H+ + Phosphatidylserine (dioctadecanoyl, n-C18:0)  (cytosol)
   Genes: pssA [ECDH10B_2753]

72. Phosphatidylserine decarboxylase (n-C18:0), EC 4.1.1.65
   H+ + Phosphatidylserine (dioctadecanoyl, n-C18:0) => CO2 + Phosphatidylethanolamine (dioctadecanoyl, n-C18:0)  (cytosol)
   Genes: psd [ECDH10B_4355]

73. Acyl-phosphate:glycerol-3-phosphate acyltransferase (C18:1)
   Glycerol 3-phosphate + Octadecanoyl-phosphate (n-C18:1) => 1-octadec-11-enoyl-sn-glycerol 3-phosphate + H+ + Phosphate  (cytosol)
   Genes: ygiH [ECDH10B_3234]

74. 1-octadec-7-enoyl-sn-glycerol 3-phosphate O-acyltransferase (n-C18:1), EC 2.3.1.51
   1-octadec-11-enoyl-sn-glycerol 3-phosphate + Cis-octadec-11-enoyl-[acyl-carrier protein] (n-C18:1) => Acyl carrier protein + 1,2-dioctadec-11-enoyl-sn-glycerol 3-phosphate  (cytosol)
   Genes: plsC [ECDH10B_3192]

75. CDP-diacylglycerol synthetase (n-C18:1), EC 2.7.7.41
   CTP + H+ + 1,2-dioctadec-11-enoyl-sn-glycerol 3-phosphate => CDP-1,2-dioctadec-11-enoylglycerol + Diphosphate  (cytosol)
   Genes: cdsA [ECDH10B_0155]

76. CDP-Diacylglycerol pyrophostatase (n-C18:1), EC 3.6.1.26
   CDP-1,2-dioctadec-11-enoylglycerol + H2O => CMP + 2 H+ + 1,2-dioctadec-11-enoyl-sn-glycerol 3-phosphate  (cytosol)
   Genes: cdh [ECDH10B_4107]

77. Phosphatidate phosphatase (n-C18:1)
   H2O + 1,2-dioctadec-11-enoyl-sn-glycerol 3-phosphate => 1,2-Diacyl-sn-glycerol (dioctadec-11-enoyl, n-C18:1) + Phosphate  (cytosol)
   Genes: pgpB [ECDH10B_1395]

78. Diacylglycerol kinase (n-C18:1)
   1,2-Diacyl-sn-glycerol (dioctadec-11-enoyl, n-C18:1) + ATP => ADP + H+ + 1,2-dioctadec-11-enoyl-sn-glycerol 3-phosphate  (cytosol)
   Genes: dgkA [ECDH10B_4231]

79. Phosphatidylglycerol synthase (n-C18:1), EC 2.7.8.5
   CDP-1,2-dioctadec-11-enoylglycerol + Glycerol 3-phosphate => CMP + H+ + Phosphatidylglycerophosphate (dioctadec-11-enoyl, n-C18:1)  (cytosol)
   Genes: pgsA [ECDH10B_2053]

80. Phosphatidylglycerol phosphate phosphatase (n-C18:1), EC 3.1.3.27
   H2O + Phosphatidylglycerophosphate (dioctadec-11-enoyl, n-C18:1) => Phosphatidylglycerol (dioctadec-11-enoyl, n-C18:1) + Phosphate  (cytosol)
   Genes: pgpB [ECDH10B_1395] or pgpA [ECDH10B_0374]

81. Cyclopropane fatty acid synthase (Phosphatidylglycerol, n-C18:0), EC 2.1.1.79
   2 S-Adenosyl-L-methionine + Phosphatidylglycerol (dioctadec-11-enoyl, n-C18:1) => 2 S-Adenosyl-L-homocysteine + Cyclopropane phosphatidylglycerol (dioctadec-11,12-cyclo-anoyl, n-C18:0 cyclo) + 2 H+  (cytosol)
   Genes: cfa [ECDH10B_1795]

82. Lysophospholipase L2 (acyltransferase, 2-acyl-glycerophosphoethanolamine, n-C18:1)
   2-Acyl-sn-glycero-3-phosphoethanolamine (n-C18:1) + Phosphatidylglycerol (dioctadec-11-enoyl, n-C18:1) => Acyl phosphatidylglycerol (n-C18:1) + Sn-Glycero-3-phosphoethanolamine  (cytosol)
   Genes: pldB [ECDH10B_4016]

83. Lysophospholipase L2 (acyltransferase, 2-acyl-glycerophosphoglycerol, n-C18:1)
   2-Acyl-sn-glycero-3-phosphoglycerol (n-C18:1) + Phosphatidylglycerol (dioctadec-11-enoyl, n-C18:1) => Acyl phosphatidylglycerol (n-C18:1) + Glycerophosphoglycerol  (cytosol)
   Genes: pldB [ECDH10B_4016]

84. Phosphatidylserine syntase (n-C18:1), EC 2.7.8.8
   CDP-1,2-dioctadec-11-enoylglycerol + L-Serine => CMP + H+ + Phosphatidylserine (dioctadec-11-enoyl, n-C18:1)  (cytosol)
   Genes: pssA [ECDH10B_2753]

85. Phosphatidylserine decarboxylase (n-C18:1), EC 4.1.1.65
   H+ + Phosphatidylserine (dioctadec-11-enoyl, n-C18:1) => CO2 + Phosphatidylethanolamine (dioctadec-11-enoyl, n-C18:1)  (cytosol)
   Genes: psd [ECDH10B_4355]

86. Cyclopropane fatty acid synthase (Phosphatidylethanolamine, n-C18:0), EC 2.1.1.79
   2 S-Adenosyl-L-methionine + Phosphatidylethanolamine (dioctadec-11-enoyl, n-C18:1) => 2 S-Adenosyl-L-homocysteine + Cyclopropane phosphatidylethanolamine (dioctadec-11,12-cyclo-anoyl, n-C18:0 cyclo) + 2 H+  (cytosol)
   Genes: cfa [ECDH10B_1795]

87. Glycerol-3-phosphate acyltransferase (C12:0), EC 2.3.1.15
   Dodecanoyl-ACP (n-C12:0ACP) + Glycerol 3-phosphate => 1-dodecanoyl-sn-glycerol 3-phosphate + Acyl carrier protein  (cytosol)
   Genes: acpP [ECDH10B_1166] and plsB [ECDH10B_4230]

88. Glycerol-3-phosphate acyltransferase (C14:0), EC 2.3.1.15
   Glycerol 3-phosphate + Myristoyl-ACP (n-C14:0ACP) => 1-tetradecanoyl-sn-glycerol 3-phosphate + Acyl carrier protein  (cytosol)
   Genes: acpP [ECDH10B_1166] and plsB [ECDH10B_4230]

89. Glycerol-3-phosphate acyltransferase (C14:1), EC 2.3.1.15
   Glycerol 3-phosphate + Cis-tetradec-7-enoyl-[acyl-carrier protein] (n-C14:1) => 1-tetradec-7-enoyl-sn-glycerol 3-phosphate + Acyl carrier protein  (cytosol)
   Genes: acpP [ECDH10B_1166] and plsB [ECDH10B_4230]

90. Glycerol-3-phosphate acyltransferase (C16:0), EC 2.3.1.15
   Glycerol 3-phosphate + Palmitoyl-ACP (n-C16:0ACP) => 1-hexadecanoyl-sn-glycerol 3-phosphate + Acyl carrier protein  (cytosol)
   Genes: acpP [ECDH10B_1166] and plsB [ECDH10B_4230]

91. Glycerol-3-phosphate acyltransferase (C16:1), EC 2.3.1.15
   Glycerol 3-phosphate + Cis-hexadec-9-enoyl-[acyl-carrier protein] (n-C16:1) => 1-hexadec-9-enoyl-sn-glycerol 3-phosphate + Acyl carrier protein  (cytosol)
   Genes: acpP [ECDH10B_1166] and plsB [ECDH10B_4230]

92. Glycerol-3-phosphate acyltransferase (C18:0), EC 2.3.1.15
   Glycerol 3-phosphate + Octadecanoyl-ACP (n-C18:0ACP) => 1-octadecanoyl-sn-glycerol 3-phosphate + Acyl carrier protein  (cytosol)
   Genes: acpP [ECDH10B_1166] and plsB [ECDH10B_4230]

93. Glycerol-3-phosphate acyltransferase (C18:1), EC 2.3.1.15
   Glycerol 3-phosphate + Cis-octadec-11-enoyl-[acyl-carrier protein] (n-C18:1) => 1-octadec-11-enoyl-sn-glycerol 3-phosphate + Acyl carrier protein  (cytosol)
   Genes: acpP [ECDH10B_1166] and plsB [ECDH10B_4230]

94. Phosphatidylserine syntase (n-C14:0)
   CDP-1,2-ditetradecanoylglycerol + L-Serine => CMP + H+ + Phosphatidylserine (ditetradecanoyl, n-C14:0)  (cytosol)
   Genes: pssA [ECDH10B_2753]

95. Phosphatidylserine decarboxylase (n-C14:0)
   H+ + Phosphatidylserine (ditetradecanoyl, n-C14:0) => CO2 + Phosphatidylethanolamine (ditetradecanoyl, n-C14:0)  (cytosol)
   Genes: psd [ECDH10B_4355]

96. Lysophospholipase L2 (acyltransferase, 2-acyl-glycerophosphoglycerol, n-C12:0)
   2-Acyl-sn-glycero-3-phosphoglycerol (n-C12:0) + Phosphatidylglycerol (didodecanoyl, n-C12:0) => Acyl phosphatidylglycerol (n-C12:0) + Glycerophosphoglycerol  (cytosol)
   Genes: pldB [ECDH10B_4016]

97. Phosphatidylserine syntase (n-C12:0), EC 2.7.8.8
   CDP-1,2-didodecanoylglycerol + L-Serine => CMP + H+ + Phosphatidylserine (didodecanoyl, n-C12:0)  (cytosol)
   Genes: pssA [ECDH10B_2753]

98. Phosphatidylserine decarboxylase (n-C12:0), EC 4.1.1.65
   H+ + Phosphatidylserine (didodecanoyl, n-C12:0) => CO2 + Phosphatidylethanolamine (didodecanoyl, n-C12:0)  (cytosol)
   Genes: psd [ECDH10B_4355]

99. Acylphosphatase (C12:0)
   Dodecanoly-phosphate (n-C12:0) + H2O => Dodecanoate (n-C12:0) + 2 H+ + Phosphate  (cytosol)
   Genes: yccX [ECDH10B_1038]

100. 2-acyl-glycerophospho-ethanolamine acyltransferase (n-C12:0)
   2-Acyl-sn-glycero-3-phosphoethanolamine (n-C12:0) + ATP + Dodecanoate (n-C12:0) => AMP + Phosphatidylethanolamine (didodecanoyl, n-C12:0) + Diphosphate  (cytosol)
   Genes: aas [ECDH10B_3006]

101. 2-acyl-glycerophospho-glycerol acyltransferase (n-C12:0)
   2-Acyl-sn-glycero-3-phosphoglycerol (n-C12:0) + ATP + Dodecanoate (n-C12:0) => AMP + Phosphatidylglycerol (didodecanoyl, n-C12:0) + Diphosphate  (cytosol)
   Genes: aas [ECDH10B_3006]

102. Acyl-(acyl carrier protein):phosphate acyltransferase (C14:0)
   H+ + Myristoyl-ACP (n-C14:0ACP) + Phosphate => Acyl carrier protein + Tetradecanoyl-phosphate (n-C14:0)  (cytosol)
   Genes: acpP [ECDH10B_1166] and plsX [ECDH10B_1162]

103. Acylphosphatase (C14:0)
   H2O + Tetradecanoyl-phosphate (n-C14:0) => 2 H+ + Phosphate + Tetradecanoate (n-C14:0)  (cytosol)
   Genes: yccX [ECDH10B_1038]

104. 2-acyl-glycerophospho-ethanolamine acyltransferase (n-C14:0)
   2-Acyl-sn-glycero-3-phosphoethanolamine (n-C14:0) + ATP + Tetradecanoate (n-C14:0) => AMP + Phosphatidylethanolamine (ditetradecanoyl, n-C14:0) + Diphosphate  (cytosol)
   Genes: aas [ECDH10B_3006]

105. 2-acyl-glycerophospho-glycerol acyltransferase (n-C14:0)
   2-Acyl-sn-glycero-3-phosphoglycerol (n-C14:0) + ATP + Tetradecanoate (n-C14:0) => AMP + Phosphatidylglycerol (ditetradecanoyl, n-C14:0) + Diphosphate  (cytosol)
   Genes: aas [ECDH10B_3006]

106. Acyl-(acyl carrier protein):phosphate acyltransferase (C14:1)
   H+ + Phosphate + Cis-tetradec-7-enoyl-[acyl-carrier protein] (n-C14:1) => Acyl carrier protein + Tetradecanoyl-phosphate (n-C14:1)  (cytosol)
   Genes: acpP [ECDH10B_1166] and plsX [ECDH10B_1162]

107. Acylphosphatase (C14:1)
   H2O + Tetradecanoyl-phosphate (n-C14:1) => 2 H+ + Phosphate + Tetradecenoate (n-C14:1)  (cytosol)
   Genes: yccX [ECDH10B_1038]

108. 2-acyl-glycerophospho-ethanolamine acyltransferase (n-C14:1)
   2-Acyl-sn-glycero-3-phosphoethanolamine (n-C14:1) + ATP + Tetradecenoate (n-C14:1) => AMP + Phosphatidylethanolamine (ditetradec-7-enoyl, n-C14:1) + Diphosphate  (cytosol)
   Genes: aas [ECDH10B_3006]

109. 2-acyl-glycerophospho-glycerol acyltransferase (n-C14:1)
   2-Acyl-sn-glycero-3-phosphoglycerol (n-C14:1) + ATP + Tetradecenoate (n-C14:1) => AMP + Phosphatidylglycerol (ditetradec-7-enoyl, n-C14:1) + Diphosphate  (cytosol)
   Genes: aas [ECDH10B_3006]

110. Acyl-(acyl carrier protein):phosphate acyltransferase (C16:0)
   H+ + Palmitoyl-ACP (n-C16:0ACP) + Phosphate => Acyl carrier protein + Hexadecanoyl-phosphate (n-C16:0)  (cytosol)
   Genes: acpP [ECDH10B_1166] and plsX [ECDH10B_1162]

111. Acylphosphatase (C16:0)
   H2O + Hexadecanoyl-phosphate (n-C16:0) => 2 H+ + Hexadecanoate (n-C16:0) + Phosphate  (cytosol)
   Genes: yccX [ECDH10B_1038]

112. 2-acyl-glycerophospho-ethanolamine acyltransferase (n-C16:0), EC 2.3.1.40
   2-Acyl-sn-glycero-3-phosphoethanolamine (n-C16:0) + ATP + Hexadecanoate (n-C16:0) => AMP + Phosphatidylethanolamine (dihexadecanoyl, n-C16:0) + Diphosphate  (cytosol)
   Genes: aas [ECDH10B_3006]

113. 2-acyl-glycerophospho-glycerol acyltransferase (n-C16:0)
   2-Acyl-sn-glycero-3-phosphoglycerol (n-C16:0) + ATP + Hexadecanoate (n-C16:0) => AMP + Phosphatidylglycerol (dihexadecanoyl, n-C16:0) + Diphosphate  (cytosol)
   Genes: aas [ECDH10B_3006]

114. Acyl-(acyl carrier protein):phosphate acyltransferase (C16:1)
   H+ + Cis-hexadec-9-enoyl-[acyl-carrier protein] (n-C16:1) + Phosphate => Acyl carrier protein + Hexadecanoyl-phosphate (n-C16:1)  (cytosol)
   Genes: acpP [ECDH10B_1166] and plsX [ECDH10B_1162]

115. Acylphosphatase (C16:1)
   H2O + Hexadecanoyl-phosphate (n-C16:1) => 2 H+ + Hexadecenoate (n-C16:1) + Phosphate  (cytosol)
   Genes: yccX [ECDH10B_1038]

116. 2-acyl-glycerophospho-ethanolamine acyltransferase (n-C16:1)
   2-Acyl-sn-glycero-3-phosphoethanolamine (n-C16:1) + ATP + Hexadecenoate (n-C16:1) => AMP + Phosphatidylethanolamine (dihexadec-9enoyl, n-C16:1) + Diphosphate  (cytosol)
   Genes: aas [ECDH10B_3006]

117. 2-acyl-glycerophospho-glycerol acyltransferase (n-C16:1)
   2-Acyl-sn-glycero-3-phosphoglycerol (n-C16:1) + ATP + Hexadecenoate (n-C16:1) => AMP + Phosphatidylglycerol (dihexadec-9-enoyl, n-C16:1) + Diphosphate  (cytosol)
   Genes: aas [ECDH10B_3006]

118. Acyl-(acyl carrier protein):phosphate acyltransferase (C18:0)
   H+ + Octadecanoyl-ACP (n-C18:0ACP) + Phosphate => Acyl carrier protein + Octadecanoyl-phosphate (n-C18:0)  (cytosol)
   Genes: acpP [ECDH10B_1166] and plsX [ECDH10B_1162]

119. Acylphosphatase (C18:0)
   H2O + Octadecanoyl-phosphate (n-C18:0) => 2 H+ + Octadecanoate (n-C18:0) + Phosphate  (cytosol)
   Genes: yccX [ECDH10B_1038]

120. 2-acyl-glycerophospho-ethanolamine acyltransferase (n-C18:0), EC 2.3.1.40
   2-Acyl-sn-glycero-3-phosphoethanolamine (n-C18:0) + ATP + Octadecanoate (n-C18:0) => AMP + Phosphatidylethanolamine (dioctadecanoyl, n-C18:0) + Diphosphate  (cytosol)
   Genes: aas [ECDH10B_3006]

121. 2-acyl-glycerophospho-glycerol acyltransferase (n-C18:0)
   2-Acyl-sn-glycero-3-phosphoglycerol (n-C18:0) + ATP + Octadecanoate (n-C18:0) => AMP + Phosphatidylglycerol (dioctadecanoyl, n-C18:0) + Diphosphate  (cytosol)
   Genes: aas [ECDH10B_3006]

122. Acyl-(acyl carrier protein):phosphate acyltransferase (C18:1)
   H+ + Cis-octadec-11-enoyl-[acyl-carrier protein] (n-C18:1) + Phosphate => Acyl carrier protein + Octadecanoyl-phosphate (n-C18:1)  (cytosol)
   Genes: acpP [ECDH10B_1166] and plsX [ECDH10B_1162]

123. Acylphosphatase (C18:1)
   H2O + Octadecanoyl-phosphate (n-C18:1) => 2 H+ + Octadecenoate (n-C18:1) + Phosphate  (cytosol)
   Genes: yccX [ECDH10B_1038]

Subsystem: Glycerophospholipid Metabolism